Organisms with evidence: Drosophila melanogaster, Rosa hybrid cultivar, Escherichia coli str. K-12 substr. MG1655, Aedes aegypti, Homo sapiens, Arabidopsis thaliana, Bombyx mori, Diploptera punctata
Source: MetaCyc

Steps:
1. (2E,6E)-farnesyl diphosphate + H2O => H+ + (2E,6E)-farnesyl phosphate + phosphate (EC 3.6.1.68)
   enzyme: farnesyl diphosphate phosphatase [Drosophila melanogaster], encoded by CG15739 (Q9VYT0); cofactors: Mg2+; inhibited by N-acetyl-S-geranylgeranyl-L-cysteine
   enzyme: farnesyl diphosphate phosphohydrolase [Rosa hybrid cultivar], encoded by NUDX1 (M4I1C6); located in cytosol
   enzyme: farnesyl diphosphate phosphatase [Escherichia coli], encoded by bacA (b3057); cofactors: Mg2+; located in inner membrane (sensu Gram-negative Bacteria)
2. (2E,6E)-farnesyl phosphate + H2O => (2E,6E)-farnesol + phosphate (EC 3.1.3.-)
   enzyme: farnesyl monophosphate phosphatase [Drosophila melanogaster], encoded by CG15739 (Q9VYT0)
3. (2E,6E)-farnesol + NADP+ <=> (2E,6E)-farnesal + NADPH + H+ (EC 1.1.1.216)
   enzyme: farnesol dehydrogenase [Aedes aegypti], encoded by SDR-1 (AaeL_AAEL017302)
   enzyme: farnesol dehydrogenase, gene not recorded
4. (2E,6E)-farnesal + NAD+ + H2O => (2E,6E)-farnesoate + NADH + 2 H+ (EC 1.2.1.94)
   enzyme: farnesal dehydrogenase [Homo sapiens], encoded by ALDH3A2 (P51648); located in peroxisomal membrane, endoplasmic reticulum
   enzyme: farnesal aldehyde [Aedes aegypti], encoded by ALDH3-2 (Q16MV5)
   enzyme: farnesal dehydrogenase, gene not recorded
5. S-adenosyl-L-methionine + (2E,6E)-farnesoate => methyl (2E,6E)-farnesoate + S-adenosyl-L-homocysteine (EC 2.1.1.325)
   enzyme: farnesoate methyltransferase, gene not recorded (protein juvenile hormone acid methyltransferase)
   enzyme: farnesoic acid carboxyl methyltransferase [Arabidopsis thaliana], encoded by AT3G44860 (At3g44860); activated by Mn2+; inhibited by Fe2+, Fe3+, Zn2+, Ca2+, Cu2+, Na+
   enzyme: farnesoate methyltransferase [Bombyx mori], encoded by JHAMT (BGIBMGA010391)
   enzyme: farnesoate methyltransferase [Aedes aegypti], encoded by JHAMT
6. methyl (2E,6E)-farnesoate + oxygen + a reduced [NADPH-hemoprotein reductase] => juvenile hormone III + an oxidized [NADPH-hemoprotein reductase] + H2O (EC 1.14.14.127)
   enzyme: farnesyl methyl ester epoxidase [Diploptera punctata], encoded by CYP15A1 (Q6R7M3); cofactors: heme b
   enzyme: farnesyl methyl ester epoxidase, gene not recorded; inhibited by carbon monoxide, methylene blue

Genes (9): CG15739, NUDX1, bacA, SDR-1, ALDH3A2, ALDH3-2, AT3G44860, JHAMT, CYP15A1

This is the pathway juvenile hormone III biosynthesis I

Identifier: PWY-6575
Synonyms: JH III biosynthesis; methyl-10R,11-epoxy-3,7,11-trimethyl-2E,6E-dodecadienoate biosynthesis; methyl (2E,6E)-(10R)-10,11-epoxy-3,7,11-trimethyl-2,6-dodecadienoate biosynthesis
Pathway class: Hormone, Neurotransmitter, and Signaling Molecule Biosynthesis; juvenile hormone III biosynthesis
Linked pathways: (2E,6E)-farnesyl diphosphate -> trans, trans-farnesyl diphosphate biosynthesis
Expected taxonomic range: Diptera; Orthoptera; Dictyoptera; Cyperus
Expected taxonomic range: Diptera; Orthoptera; Dictyoptera; Cyperus
